Organism: Arabidopsis thaliana
Source: PlantGSEA

Genes (30):
- AT3G54790 (ARM repeat superfamily protein)
- PUB49 (plant U-box 49)
- PUB4 (RING/U-box superfamily protein with ARM repeat domain-containing protein)
- PUB15 (Plant U-Box 15)
- PUB43 (ARM repeat superfamily protein)
- PUB39 (PLANT U-BOX 39)
- PUB14 (plant U-box 14)
- PUB19 (ARM repeat superfamily protein)
- AT1G23030 (ARM repeat superfamily protein)
- PUB45 (plant U-box 45)
- PUB17 (plant U-box 17)
- PUB13 (plant U-box 13)
- AT1G67530 (ARM repeat superfamily protein)
- AT1G68940 (Armadillo/beta-catenin-like repeat family protein)
- AT1G71020 (ARM repeat superfamily protein)
- AT5G18340 (ARM repeat superfamily protein)
- AT5G67340 (ARM repeat superfamily protein)
- AT1G24330 (ARM repeat superfamily protein)
- PUB18 (plant U-box 18)
- AT4G36550 (ARM repeat superfamily protein)
- AT5G18320 (ARM repeat superfamily protein)
- SAUR21 (ARM repeat superfamily protein)
- AT5G62560 (RING/U-box superfamily protein with ARM repeat domain-containing protein)
- PUB38 (plant U-box 38)
- PUB9 (plant U-box 9)
- PUB12 (armadillo/beta-catenin repeat protein)
- PUB8 (plant U-box 8)
- AT5G18330 (ARM repeat superfamily protein)
- SAUL1 (senescence-associated E3 ubiquitin ligase 1)
- AT5G40140 (RING/U-box superfamily protein with ARM repeat domain-containing protein)

Plant U-box protein (PUB)  ,Class II

Gene list: PLANT_U-BOX_PROTEIN_(PUB)__CLASS_II
Proteins containing a U-box domain (SMART ID: SM00504, INTERPRO ID: IPR003613). By structural characteristics and phylogenetic comparison, the 61 representatives are assigned to 7 sub-classes.
Collection: TAIR Gene Family
